A KEGG ortholog group

## Reactions catalysed
* ATP + D-Xylulose <=> ADP + D-Xylulose 5-phosphate (R01639)

## Pathways
* Pentose and glucuronate interconversions (map00040)
* Metabolic pathways (map01100)

## Modules
* Glucuronate pathway (uronate pathway) (M00014)

## Functional classification
* Enzymes > 2. Transferases > 2.7  Transferring phosphorus-containing groups > 2.7.1  Phosphotransferases with an alcohol group as acceptor > 2.7.1.17  this ortholog

Name of this ortholog: xylulokinase
KEGG ortholog K00854
Symbol: xylB, XYLB
EC: 2.7.1.17

## Genes in model organisms
* Homo sapiens (human): XYLB
* Mus musculus (house mouse): Xylb
* Drosophila melanogaster (fruit fly): CG3534
* Caenorhabditis elegans (nematode): R08D7.7
* Saccharomyces cerevisiae (budding yeast): XKS1
* Arabidopsis thaliana (thale cress): XK-2
* Escherichia coli K-12 MG1655: xylB
* Bacillus subtilis subsp. subtilis 168: xylB
* Rattus norvegicus (rat): Xylb
* Danio rerio (zebrafish): xylb
* Schizosaccharomyces pombe (fission yeast): xks1
* Oryza sativa japonica (Japanese rice): 4344059, 4352874
* Mycobacterium tuberculosis H37Rv: xylB
* Pseudomonas aeruginosa PAO1: mtlY

## Cross-references
* COG: COG1070
* GO: 0004856

## References
* Heuel H et al. Genes for D-arabinitol and ribitol catabolism from Klebsiella pneumoniae. Microbiology 144 ( Pt 6):1631-9 (1998) PMID:9639934
